UDP-N-acetyl-alpha-D-glucosamine biosynthesis in Mycobacterium tuberculosis (strain ATCC 25618 / H37Rv)

Class: Nucleotide-sugar biosynthesis

Sub-pathway: N-acetyl-alpha-D-glucosamine 1-phosphate from alpha-D-glucosamine 6-phosphate (route II)
Step 2 of 2: Bifunctional protein GlmU, gene glmU (Rv1018c), UniProt P9WMN3, EC 2.7.7.23, 2.3.1.157
  alpha-D-glucosamine 1-phosphate + acetyl-CoA = N-acetyl-alpha-D-glucosamine 1-phosphate + CoA + H(+) [RHEA:13725] PMID:19121323, PMID:19237750
  N-acetyl-alpha-D-glucosamine 1-phosphate + UTP + H(+) = UDP-N-acetyl-alpha-D-glucosamine + diphosphate [RHEA:13509] PMID:19121323, PMID:19237750
  Cofactors: Mg(2+), Co(2+)
  Location: Cytoplasm
  Function: Catalyzes the last two sequential reactions in the de novo biosynthetic pathway for UDP-N-acetylglucosamine (UDP-GlcNAc). The C-terminal domain catalyzes the transfer of acetyl group from acetyl coenzyme A to glucosamine-1-phosphate (GlcN-1-P) to produce N-acetylglucosamine-1-phosphate (GlcNAc-1-P), which is converted into UDP-GlcNAc by the transfer of uridine 5-monophosphate (from uridine 5-triphosphate), a reaction catalyzed by the N-terminal domain.
  Evidence for the pathway: by sequence model

Sub-pathway: UDP-N-acetyl-alpha-D-glucosamine from N-acetyl-alpha-D-glucosamine 1-phosphate
Step 1 of 1: Bifunctional protein GlmU, gene glmU (Rv1018c), UniProt P9WMN3, EC 2.7.7.23, 2.3.1.157
  alpha-D-glucosamine 1-phosphate + acetyl-CoA = N-acetyl-alpha-D-glucosamine 1-phosphate + CoA + H(+) [RHEA:13725] PMID:19121323, PMID:19237750
  N-acetyl-alpha-D-glucosamine 1-phosphate + UTP + H(+) = UDP-N-acetyl-alpha-D-glucosamine + diphosphate [RHEA:13509] PMID:19121323, PMID:19237750
  Cofactors: Mg(2+), Co(2+)
  Location: Cytoplasm
  Evidence for the pathway: by sequence model
